NIPSNAP3A: innate immunity interactions
Curated in InnateDB. Organism: Homo sapiens.

- NIPSNAP3A interacts with IKBKAP (physical association). two hybrid, PMID 16169070
- NIPSNAP3A interacts with TP63 (physical association). coimmunoprecipitation, epithelial cell, embryonic kidney cell line, PMID 21988832; affinity chromatography technology, PMID 21988832